SLX1A (SLX1 structure-specific endonuclease subunit homolog A (S. cerevisiae))
Signalling relations curated in SPIKE. Organism: Homo sapiens.

- Interacts with: SLX4 [PMID 19596235]